MNXR155086: CDP-diacylglycerol: myo-inositol 3-phosphatidyl transferase (18:2(9Z,12Z)/18:2(9Z,12Z))

Reaction: CDP-1,2-diacyl-sn-glycerol(18:2(9Z,12Z)/18:2(9Z,12Z)) + myo-inositol = Phosphatidylinositol(18:2(9Z,12Z)/18:2(9Z,12Z)) + CMP
Not balanced or not checked.

The same reaction in each source database:
- BiGG CDIPT_LNA_LNA_c (CDP-diacylglycerol: myo-inositol 3-phosphatidyl transferase (18:2(9Z,12Z)/18:2(9Z,12Z))): CMP C9H12N3O8P + H+ + Phosphatidylinositol(18:2(9Z,12Z)/18:2(9Z,12Z)) = Myo-Inositol + CDP-1,2-diacyl-sn-glycerol(18:2(9Z,12Z)/18:2(9Z,12Z))
